MNXR203766: reaction in the MetaNetX namespace

Reaction: CTP (MNXM1103718) + kanamycin A (MNXM5195) = diphosphate (MNXM11) + 4'-cytidylylkanamycin A (MNXM1412667)
Mass and charge balanced.
Compounds:
- CTP (MNXM1103718; chebi:37563), C9H12N3O14P3, charge -4, SMILES NC1=NC(=O)N([C@@H]2O[C@H](COP(=O)([O-])OP(=O)([O-])OP(=O)([O-])[O-])[C@@H](O)[C@H]2O)C=C1
- kanamycin A (MNXM5195; chebi:58214), C18H40N4O11, charge 4, SMILES [NH3+]C[C@H]1O[C@H](O[C@H]2[C@H](O)[C@@H](O[C@H]3O[C@H](CO)[C@@H](O)[C@H]([NH3+])[C@H]3O)[C@H]([NH3+])C[C@@H]2[NH3+])[C@H](O)[C@@H](O)[C@@H]1O
- diphosphate (MNXM11; chebi:33019), HO7P2, charge -3, SMILES [H]OP(=O)([O-])OP(=O)([O-])[O-]
- 4'-cytidylylkanamycin A (MNXM1412667; chebi:233206), C27H51N7O18P, charge 3, SMILES NC1=NC(=O)N([C@@H]2O[C@H](COP(=O)([O-])O[C@H]3[C@H](O)[C@@H](O)[C@@H](O[C@H]4[C@H](O)[C@@H](O[C@H]5O[C@H](CO)[C@@H](O)[C@H]([NH3+])[C@H]5O)[C@H]([NH3+])C[C@@H]4[NH3+])O[C@@H]3C[NH3+])[C@@H](O)[C@H]2O)C=C1

The same reaction in each source database:
- Rhea 83691: kanamycin A + CTP = 4'-cytidylylkanamycin A + diphosphate
